Reaction: 1-Octadeca-Trienoylglycerophosphocholine, Sn1-Lpc (18:3, Delta 6, 9, 12) [side 1] = 1-Octadeca-Trienoylglycerophosphocholine, Sn1-Lpc (18:3, Delta 6, 9, 12) [side 2]
Mass and charge balanced. Transport between compartments.
Compounds:
- 1-Octadeca-Trienoylglycerophosphocholine, Sn1-Lpc (18:3, Delta 6, 9, 12) (MNXM744811; biggM:pcholn1836_hs), C26H49NO7P, charge 1, SMILES CCCCC/C=C/C/C=C/C/C=C/CCCCC(=O)OC[C@@H](O)COP(=O)(O)OCC[N+](C)(C)C

The same reaction in each source database:
- BiGG: 1-Octadeca-Trienoylglycerophosphocholine, Sn1-Lpc (18:3, Delta 6, 9, 12) [model boundary] = 1-Octadeca-Trienoylglycerophosphocholine, Sn1-Lpc (18:3, Delta 6, 9, 12) [extracellular]
- BiGG: 1-Octadeca-Trienoylglycerophosphocholine, Sn1-Lpc (18:3, Delta 6, 9, 12) [cytosol] = 1-Octadeca-Trienoylglycerophosphocholine, Sn1-Lpc (18:3, Delta 6, 9, 12) [extracellular]

Names: Exchange of 1-Octadeca-Trienoylglycerophosphocholine, Sn1-Lpc (18:3, Delta 6, 9, 12); Transport of 1-Octadeca-Trienoylglycerophosphocholine, Sn1-Lpc (18:3, Delta 6, 9, 12), Vescicular

Source identifiers: BiGG EX_pcholn1836_hs_e, BiGG PCHOLN1836_HSt1e
MetaNetX MNXR156974
